Type: protein
Organism: Homo sapiens

Targets:
- [this protein] down-regulates Demyelination (phenotype) (indirect). PMID 29397565
- [this protein] up-regulates the activity of SIN3B by binding. PMID 28379941
- [this protein] represses the expression of HES1 by transcriptional regulation. PMID 28379941
- [this protein] represses the expression of YAP1 by transcriptional regulation. PMID 30312684

Regulator: MYT1L
Identifier: Q9UL68
Protein name: Myelin transcription factor 1-like protein